Luz26, Cytochrome P450 (MITE MITE0000408; uniprot UPI001F59E914, genpept MCK2216163.1)

P450-mediated hydroxylation and carbon–nitrogen double bond formation in the luzopeptins biosynthesis

Reaction 1: dehydrogenation, hydroxylation, other. Luz26 is a multitasking tailoring P450 that catalyzes both hydroxylations and C-N bond desaturations to furnish the 4-OH-Thp subunits resulting in di-deacetylated derivative luzopeptin C
  COc1ccc2nc(C(=O)NC3COC(=O)C(C(C)(C)O)N(C)C(=O)CN(C)C(=O)CNC(=O)C4CCCNN4C(=O)C(NC(=O)c4nc5ccc(OC)cc5cc4O)COC(=O)C(C(C)(C)O)N(C)C(=O)CN(C)C(=O)CNC(=O)C4CCCNN4C3=O)c(O)cc2c1 => COc1ccc2nc(C(=O)NC3COC(=O)C(C(C)(C)O)N(C)C(=O)CN(C)C(=O)CNC(=O)C4C(O)CC=NN4C(=O)C(NC(=O)c4nc5ccc(OC)cc5cc4O)COC(=O)C(C(C)(C)O)N(C)C(=O)CN(C)C(=O)CNC(=O)C4C(O)CC=NN4C3=O)c(O)cc2c1 [intermediate]
  reaction SMARTS: [#6:1]1-[#6:6]2-[#6:7](-[#7:9]-[#6:10]-[#6:11](-[#7:13](-[#6:94])-[#6:14]-[#6:15](-[#7:17](-[#6:93])-[#6:18](-[#6:89](-[#6:92])(-[#6:91])-[#8:90])-[#6:19](-[#8:21]-[#6:22]-[#6:23](-[#7:73]-[#6:74](-[#6:76]3:[#7:86]:[#6:85]4:[#6:80](:[#6:81]:[#6:82](-[#8:87]-[#6:88]):[#6:83]:[#6:84]:4):[#6:79]:[#6:77]:3-[#8:78])=[#8:75])-[#6:24](-[#7:26]3-[#7:72]-[#6:71]-[#6:70]-[#6:69]-[#6:27]-3-[#6:28](-[#7:30]-[#6:31]-[#6:32](-[#7:34](-[#6:68])-[#6:35]-[#6:36](-[#7:38](-[#6:67])-[#6:39](-[#6:63](-[#6:66])(-[#6:65])-[#8:64])-[#6:40](-[#8:42]-[#6:43]-[#6:44](-[#7:47]-[#6:48](-[#6:50]3:[#7:60]:[#6:59]4:[#6:54](:[#6:55]:[#6:56](-[#8:61]-[#6:62]):[#6:57]:[#6:58]:4):[#6:53]:[#6:51]:3-[#8:52])=[#8:49])-[#6:45](=[#8:46])-[#7:5]-2-[#7:4]-[#6:3]-[#6:2]-1)=[#8:41])=[#8:37])=[#8:33])=[#8:29])=[#8:25])=[#8:20])=[#8:16])=[#8:12])=[#8:8]>>[#6:1]1(-[#8])-[#6:6]2-[#6:7](-[#7:9]-[#6:10]-[#6:11](-[#7:13](-[#6:94])-[#6:14]-[#6:15](-[#7:17](-[#6:93])-[#6:18](-[#6:89](-[#6:92])(-[#6:91])-[#8:90])-[#6:19](-[#8:21]-[#6:22]-[#6:23](-[#7:73]-[#6:74](-[#6:76]3:[#7:86]:[#6:85]4:[#6:80](:[#6:81]:[#6:82](-[#8:87]-[#6:88]):[#6:83]:[#6:84]:4):[#6:79]:[#6:77]:3-[#8:78])=[#8:75])-[#6:24](-[#7:26]3-[#7:72]=[#6:71]-[#6:70]-[#6:69](-[#8])-[#6:27]-3-[#6:28](-[#7:30]-[#6:31]-[#6:32](-[#7:34](-[#6:68])-[#6:35]-[#6:36](-[#7:38](-[#6:67])-[#6:39](-[#6:63](-[#6:66])(-[#6:65])-[#8:64])-[#6:40](-[#8:42]-[#6:43]-[#6:44](-[#7:47]-[#6:48](-[#6:50]3:[#7:60]:[#6:59]4:[#6:54](:[#6:55]:[#6:56](-[#8:61]-[#6:62]):[#6:57]:[#6:58]:4):[#6:53]:[#6:51]:3-[#8:52])=[#8:49])-[#6:45](=[#8:46])-[#7:5]-2-[#7:4]=[#6:3]-[#6:2]-1)=[#8:41])=[#8:37])=[#8:33])=[#8:29])=[#8:25])=[#8:20])=[#8:16])=[#8:12])=[#8:8]
  evidence: In vitro assay, Knock-out studies; doi:10.1002/anie.202105312

References: doi:10.1002/anie.202105312